Organism: Psychromonadaceae/Aeromonadales
Source: RegPrecise 3
Regulator type: Transcription factor
Regulation mode: repressor
Genomes: Psychromonas ingrahamii 37 (2 genes); Aeromonas hydrophila subsp. hydrophila ATCC 7966 (3 genes); Aeromonas salmonicida subsp. salmonicida A449 (3 genes); Tolumonas auensis DSM 9187 (2 genes)
Most common sites: AAATGGGAACGTTCCCATTT, TAATGGGAGCATTCCCATTT, AATTGGGAGCGCTCCCATAA, AAATGGGAACGATACCAAAA, AATTGGGAACGTTCCCTTTT, AACTGGGAACGTTACCAACT

Regulated gene orthologs, most conserved first:
- treB (PTS system, trehalose-specific IIB component (EC 2.7.1.69) / PTS system, trehalose-specific IIC component (EC 2.7.1.69)): 4 of 4 genomes (Ping_0522, AHA_3824, ASA_0484, Tola_0165)
- treC (Trehalose-6-phosphate hydrolase (EC 3.2.1.93)): 4 of 4 genomes (Ping_0523, AHA_3823, ASA_0485, Tola_0164)
- maa (Putative maltose O-acetyltransferase): 2 of 4 genomes (AHA_3822, ASA_0486)

Regulog: TreR - Psychromonadaceae/Aeromonadales
Biological process: Trehalose utilization
Effector: Trehalose-6-phosphate
Regulator family: LacI
